ECM33 (SGD:S000000282)
GO-CAM causal activity model. Organism: Saccharomyces cerevisiae S288C.

Annotated activities:
- ECM33 has no recorded molecular function [no data found: GO_REF:0000015]
- ECM33 acts in fungal-type cell wall organization [mutant phenotype: PMID 15583168]
Other statements:
- ECM33 (located in endoplasmic reticulum) [high throughput direct assay: PMID 26928762]
- ECM33 (located in fungal-type cell wall) [direct assay: PMID 15781460]
- ECM33 (located in mitochondrion) [high throughput direct assay: PMID 16823961]
- ECM33 (located in plasma membrane) [direct assay: PMID 12583915]